efatutazone
Homo sapiens, Comparative Toxicogenomics Database, MeSH C510342

Efatutazone results in increased activity of protein alternative form:
- PPARG (PMID 23563205)
